Regulon: AraC regulon
Organism: Erwinia amylovora ATCC 49946
Source: RegPrecise 3
Regulator type: Transcription factor
Regulation mode: activator (repressor)
Size: 6 genes in 2 operons
Method: comparative genomics reconstruction; positions are relative to the first gene's start codon
Biological process: Arabinose utilization
Effector: Arabinose
Regulator family: AraC
Regulator locus tag: EAM_1701
Regulog: AraC - Enterobacterales

Regulated operons:
- araB-araA. Sites: CAGCTGATTTATCCATA-(4)-CAGCAAATTTAACCTTT at -174 (score 8.3); CGACAGAAAAATACATA-(4)-TAGCCTGCTCAACCTAA at -99 (score 6.3). Genes: araB (EAM_1697): Ribulokinase (EC 2.7.1.16); araA (EAM_1696): L-arabinose isomerase (EC 5.3.1.4).
- araF-araG-araH-araC. Sites: TTAGGTTGAGCAGGCTA-(4)-TATGTATTTTTCTGTCG at -299 (score 6.3); AAAGGTTAAATTTGCTG-(4)-TATGGATAAATCAGCTG at -224 (score 8.3). Genes: araF (EAM_1698): L-arabinose-binding periplasmic protein precursor AraF (TC 3.A.1.2.2); araG (EAM_1699): L-arabinose transport ATP-binding protein AraG (TC 3.A.1.2.2); araH (EAM_1700): L-arabinose transport system permease protein (TC 3.A.1.2.2); araC (EAM_1701): Arabinose operon regulatory protein, AraC family.
